MNXR112296: R08802

Reaction: 5-Hydroxy-1-(4-hydroxyphenyl)-3-decanone = 1-(3,4-dihydroxyphenyl)-5-hydroxy-3-decanone
Not balanced or not checked.

The same reaction in each source database:
- KEGG R08802: 5-Hydroxy-1-(4-hydroxyphenyl)-3-decanone <=> 1-(3,4-Dihydroxyphenyl)-5-hydroxy-3-decanone
- ModelSEED rxn15798 (R08802): 5-Hydroxy-1-(4-hydroxyphenyl)-3-decanone = 1-(3,4-Dihydroxyphenyl)-5-hydroxy-3-decanone
